Type: synthetic organic

Targets:
leukocyte immunoglobulin like receptor B4 [LILRB4] (inhibitor, binding; pKd 6.4; human; PMID 42407324)
leukocyte immunoglobulin like receptor B4 [LILRB4] (inhibitor, binding; pKd 6.5; human; PMID 42407324)

Ligand: APX1